Pathway figure: Neuroprotective processes influenced by hydrogen sulfide (H2S)
Paper: Neuroprotective Roles of the Reverse Transsulfuration Pathway in Alzheimer’s Disease. Bindu Diana Paul. Front Aging Neurosci. 2021;13:659402. PMC8007787, F2

Caption: Neuroprotective processes influenced by hydrogen sulfide (H2S). H2S mediates neuroprotection by modulating multiple pathways, including maintenance of mitochondrial function and redox balance in the brain. At physiological concentrations, H2S facilitates long-term potentiation (LTP) in a manner dependent on the N-methyl D-aspartate (NMDA) receptors. H2S inhibits the expression and activity of beta-secretase 1 (BACE1) and thus inhibits amyloidogenic processing of the amyloid precursor protein (APP) to prevent the accumulation of β-amyloid plaques. H2S also mediates persulfidation/sulfhydration of glycogen synthase kinase 3β (GSK3β) and inhibits activity, preventing hyperphosphorylation of Tau which would prevent its aggregation into neurofibrillary tangles (NFTs).
